FMP32 (SGD:S000001848)
Organism: Saccharomyces cerevisiae S288C
Type: Gene Ontology causal activity model

Annotated activities:
- FMP32 has no recorded molecular function [no data found: GO_REF:0000015]
- FMP32 acts in mitochondrial respiratory chain complex IV assembly [mutant phenotype: PMID 25565209]
Other statements:
- FMP32 (located in mitochondrion) [high throughput direct assay: PMID 16823961]